Organism: Homo sapiens
Source: CORUM
Purification: affinity chromatography technology; cosedimentation through density gradient
Reference: PMID 14559996

Subunits (9):
- ACTL6A (actin like 6A): Actin-like protein 6A
- ARID1A (AT-rich interaction domain 1A): AT-rich interactive domain-containing protein 1A
- PRMT5 (protein arginine methyltransferase 5): Protein arginine N-methyltransferase 5
- SMARCA4 (SWI/SNF related BAF chromatin remodeling complex subunit ATPase 4): Transcription activator BRG1
- SMARCB1 (SWI/SNF related BAF chromatin remodeling complex subunit B1): SWI/SNF-related matrix-associated actin-dependent regulator of chromatin subfamily B member 1
- SMARCC1 (SWI/SNF related BAF chromatin remodeling complex subunit C1): SWI/SNF complex subunit SMARCC1
- SMARCC2 (SWI/SNF related BAF chromatin remodeling complex subunit C2): SWI/SNF complex subunit SMARCC2
- SMARCD1 (SWI/SNF related BAF chromatin remodeling complex subunit D1): SWI/SNF-related matrix-associated actin-dependent regulator of chromatin subfamily D member 1
- SMARCE1 (SWI/SNF related BAF chromatin remodeling complex subunit E1): SWI/SNF-related matrix-associated actin-dependent regulator of chromatin subfamily E member 1

Complex: BRG1-associated complex
Synonyms: BRG1 containing SWI/SNF remodeling complex
Functions: DNA binding; nucleus; DNA topological change; regulation of DNA-templated transcription; chromosome organization; regulation of RNA biosynthetic process
